Gene cluster studied by experiment.
Organism: Thermotoga maritima
Genome: CP007013.1, 997862-1008239
Loci: THEMA_05005-THEMA_05030
Evidence: enzyme activity assay
PMID: 10972187

Genes in order:

THEMA_05005, 1-1662 (-): CAZyme, GH13_36
THEMA_05010, 1897-3075 (+): transporter, TC 3.A.1.1.22
THEMA_05015, 3152-4885 (+): transporter, TC 3.A.1.1.22
THEMA_05020, 4885-7383 (+): transporter, TC 3.A.1.1.22
THEMA_05025, 7380-8801 (+): CAZyme, GH13_20
THEMA_05030, 8936-10378 (+): CAZyme, GH4

Together, these records describe starch degradation locus of Thermotoga maritima (PUL0361).